Transcription factor: tll (tailless)
Species: Drosophila melanogaster
Database: DroID transcription factor to gene interactions

Targets from REDfly-18-JAN-11 (3):
- ems (empty spiracles)
- hry (hairy)
- Ubx (Ultrabithorax)

Targets from modENCODE-24-JAN-11 (126):
shn CG1142 tld E(spl)m5-HLH tal-1A wntD RpS19a CG31710 CG10435 CG18540 sdk Akap200 CG14427 Doc1 lncRNA:CR13130 asrij eve bnb Taf4 RanBPM CG16813 rdx Psc Ama Rtnl1
CadN CG4702 Brd CG6398 CG15480 asf1 Rok jing noc prd nht psq spi Pex19 Gp150 tal-2A trh numb CycT tal-3A out jar phtm CREG Bacc
Egfr kuk bib CG1943 Dtg CG1324 CAP mute pbl bnk Nrt D2hgdh MFS14 drm Tim17b2 Vha100-2 slp1 CG15876 ND-20L heph Pbp95 CheA84a Ype Sox14 dally
l(3)76BDm CG7884 sim CG14561 sprt l(3)neo38 CG13713 Ilp4 gt CG14111 zen CG1662 ato CG34224 FBgn0267727 insc slam wech opa SNCF CtBP btsz tex toc cic
CG13653 CG8112 blot uif pnut grh CG32052 sisA pnt egr pnr CG13689 kis Ir68a CG16815 CG34117 yellow-e3 ago tal-AA Ppa YME1L chn tutl CG13216 spri
robo2

Targets from modENCODE-24-JAN-11,REDfly-18-JAN-11 (3):
- hb (hunchback)
- kni (knirps)
- Kr (Kruppel)
